Text mining of the figure suggests these Mus musculus genes: She, pr, Sp1

Caption: 雌激素介导的信号通路。注：本图已获得版权所有者John Wiley and Sons使用许可[Chen GG, Zeng Q, Tse GM. Estrogen and its receptors in cancer. Med Res Rev, 2008, 28(6): 954-974.]Estrogen-mediated signal pathway. Note: With permission from the copyright holder John Wiley and Sons. [Chen GG, Zeng Q, Tse GM. Estrogen and its receptors in cancer. Med Res Rev, 2008, 28(6): 954-974.]
Paper: 雌激素与非小细胞肺癌关系的研究进展. Zhongguo Fei Ai Za Zhi. 2015 May 20;18(5):315-320. PMC6015211, F1
Pathway figure: 雌激素介导的信号通路。注：本图已获得版权所有者John Wiley and Sons使用许可[Chen GG, Zeng Q, Tse GM
